Pathway: L-methionine biosynthesis via salvage pathway
Organism: Zea mays (Maize)

Class: Amino-acid biosynthesis

Sub-pathway: L-methionine from S-methyl-5-thio-alpha-D-ribose 1-phosphate
Step 1 of 6: Methylthioribose-1-phosphate isomerase, gene IDI2, UniProt B6TZD1, EC 5.3.1.23
  5-(methylsulfanyl)-alpha-D-ribose 1-phosphate = 5-(methylsulfanyl)-D-ribulose 1-phosphate [RHEA:19989]
  Location: Cytoplasm. Nucleus
  Evidence for the pathway: by sequence model
Step 2 of 6: Probable bifunctional methylthioribulose-1-phosphate dehydratase/enolase-phosphatase E1, UniProt B4G0F3, EC 4.2.1.109, 3.1.3.77
  5-(methylsulfanyl)-D-ribulose 1-phosphate = 5-methylsulfanyl-2,3-dioxopentyl phosphate + H2O [RHEA:15549]
  5-methylsulfanyl-2,3-dioxopentyl phosphate + H2O = 1,2-dihydroxy-5-(methylsulfanyl)pent-1-en-3-one + phosphate [RHEA:21700]
  Cofactors: Zn(2+), Mg(2+)
  Evidence for the pathway: by sequence model
Step 3 of 6: Probable bifunctional methylthioribulose-1-phosphate dehydratase/enolase-phosphatase E1, UniProt B4G0F3, EC 4.2.1.109, 3.1.3.77
  5-(methylsulfanyl)-D-ribulose 1-phosphate = 5-methylsulfanyl-2,3-dioxopentyl phosphate + H2O [RHEA:15549]
  5-methylsulfanyl-2,3-dioxopentyl phosphate + H2O = 1,2-dihydroxy-5-(methylsulfanyl)pent-1-en-3-one + phosphate [RHEA:21700]
  Cofactors: Zn(2+), Mg(2+)
  Evidence for the pathway: by sequence model
Step 4 of 6: Probable bifunctional methylthioribulose-1-phosphate dehydratase/enolase-phosphatase E1, UniProt B4G0F3, EC 4.2.1.109, 3.1.3.77
  5-(methylsulfanyl)-D-ribulose 1-phosphate = 5-methylsulfanyl-2,3-dioxopentyl phosphate + H2O [RHEA:15549]
  5-methylsulfanyl-2,3-dioxopentyl phosphate + H2O = 1,2-dihydroxy-5-(methylsulfanyl)pent-1-en-3-one + phosphate [RHEA:21700]
  Cofactors: Zn(2+), Mg(2+)
  Evidence for the pathway: by sequence model
